Relations between molecules in a Homo sapiens pathway from PathBank.
These relations were computed from reaction records, so a cited paper may support only one of the underlying steps.

- Each of ABCC8, KCND2, KCNE2, KCNH2, KCNIP2 catalyses a step that precedes the step catalysed by ATP1A1, ATP1A2, ATP1A3, ATP1A4, ATP1B1, ATP1B2, ATP1B3, FXYD2 [PMID 2430951, 2477373, 2559024, 2838329, 8798450, 8918259 and 64 more].
- ALG10B catalyses a step that precedes the step catalysed by ATP1A1, ATP1A2, ATP1A3, ATP1A4, ATP1B1, ATP1B2, ATP1B3, FXYD2.
- Each of ATP1A1, ATP1A2, ATP1A3, ATP1A4, ATP1B1, ATP1B2, ATP1B3, FXYD2 catalyses a step that precedes the step catalysed by CHRNA4, CHRNB2, SCN10A, SCN1B, SCN5A [PMID 1309946, 1325650, 2430951, 2477373, 2559024, 2838329 and 51 more]; SNTA1, SNTB1, SNTB2.
- Each of CHRNA4, CHRNB2 catalyses a step that precedes the step catalysed by ATP1A1, ATP1A2, ATP1A3, ATP1A4, ATP1B1, ATP1B2, ATP1B3, FXYD2 [PMID 1309946, 1325650, 2430951, 2477373, 2559024, 2838329 and 51 more].
- UDP-alpha-D-glucuronic acid is consumed under control of DNAJB11, ERP29, HSPA5, PDIA2, PDIA4, PDIA6, PPIB, SDF2L1, UGT1A1, UGT1A3, UGT1A8, UGT2B15, UGT2B4, UGT2B7.
- morphine is consumed under control of DNAJB11, ERP29, HSPA5, PDIA2, PDIA4, PDIA6, PPIB, SDF2L1, UGT2B15, UGT2B4; UGT1A1, UGT1A3, UGT1A8 [PMID 12920162]; UGT2B7 [PMID 11186130, 12756209, 12920162, 15286053, 15611481, 23748253].
- UDP-alpha-D-glucuronic acid is used to produce Morphine-3-glucuronide, Morphine-6-glucuronide, UDP.
- morphine is used to produce Morphine-3-glucuronide, Morphine-6-glucuronide, Normorphine, UDP.
- Each of DNAJB11, ERP29, HSPA5, PDIA2, PDIA4, PDIA6, PPIB, SDF2L1 controls production of Morphine-3-glucuronide, Morphine-6-glucuronide, UDP.
- UGT1A1 controls production of UDP [PMID 1339448, 3082969, 4639028, 6654901, 6796486, 8027054 and 2 more]; Morphine-3-glucuronide, Morphine-6-glucuronide.
- UGT1A3 controls production of UDP [PMID 8687483, 12433823, 14570768, 15135306, 16258079]; Morphine-6-glucuronide.
- Each of UGT1A8, UGT2B15, UGT2B4 controls production of UDP [PMID 8687483, 16258079]; Morphine-6-glucuronide.
- UGT2B7 controls production of UDP [PMID 8687483, 16258079]; Morphine-3-glucuronide, Morphine-6-glucuronide.
- UDP-alpha-D-glucuronic acid reacts with morphine.
- Each of ABCC8, KCND2, KCNE2, KCNH2, KCNIP2 controls transport of the chemical potassium(1+) [PMID 9023774, 9230439, 9452476, 9831708, 10025409, 10219239 and 51 more].
- ALG10B controls transport of the chemical potassium(1+).
- Each of CACNA1A, CACNB1, GRIN1, GRIN2A, ORAI1 controls transport of the chemical calcium(2+) [PMID 1309948, 2457808, 2844759, 5961668, 6218823, 8107964 and 49 more].
- Each of CACNA1C, CACNA2D2 controls transport of the chemical calcium(2+) [PMID 1309948, 2457808, 2844759, 5961668, 6218823, 7641683 and 63 more].
- Each of CACNA1G, CACNA1H, GRIN3A, KCNQ2, KCNQ3, KCNQ4, KCNQ5 controls transport of the chemical calcium(2+).
- Each of CHRNA4, CHRNB2 controls transport of the chemical sodium(1+) [PMID 1309946, 1325650, 7720699, 8626462, 8987816, 9037075 and 38 more]; potassium(1+); calcium(2+) [PMID 1309948, 2457808, 2844759, 5961668, 6218823, 8107964 and 49 more].
- Each of SCN10A, SCN1B, SCN5A controls transport of the chemical sodium(1+) [PMID 1309946, 1325650, 7720699, 8626462, 8987816, 9037075 and 38 more].
- Each of SNTA1, SNTB1, SNTB2 controls transport of the chemical sodium(1+).
- Found in complexes with one another: DNAJB11, ERP29, HSPA5, PDIA2, PDIA4, PDIA6, PPIB, SDF2L1, UGT1A1.
- Found in complexes with one another: ATP1A1, ATP1A2, ATP1A3, ATP1A4, ATP1B1, ATP1B2, ATP1B3, FXYD2 [PMID 14681455, 18075585, 19542013, 21228272, 25772291, 35803952 and 1 more].
- Found in complexes with one another: CACNA1A, CACNA2D2, CACNB1.
- Found in complexes with one another: GRIN1, GRIN2A, GRIN3A [PMID 14681455, 18184566, 19793963, 22246434, 24386575, 25556790 and 1 more].
- Found in complexes with one another: CHRNA4, CHRNB2 [PMID 12202488].
- Found in complexes with one another: KCND2, KCNIP2 [PMID 11747815, 14681455].
- Found in complexes with one another: SCN10A, SCN1B.

Genes (50): ABCC8, ALG10B, ATP1A1, ATP1A2, ATP1A3, ATP1A4, ATP1B1, ATP1B2, ATP1B3, CACNA1A, CACNA1C, CACNA1G, CACNA1H, CACNA2D2, CACNB1, CHRNA4, CHRNB2, DNAJB11, ERP29, FXYD2, GRIN1, GRIN2A, GRIN3A, HSPA5, KCND2, KCNE2, KCNH2, KCNIP2, KCNQ2, KCNQ3, KCNQ4, KCNQ5, ORAI1, PDIA2, PDIA4, PDIA6, PPIB, SCN10A, SCN1B, SCN5A, SDF2L1, SNTA1, SNTB1, SNTB2, UGT1A1, UGT1A3, UGT1A8, UGT2B15, UGT2B4, UGT2B7
Small molecules (9): Morphine-3-glucuronide; Morphine-6-glucuronide; Normorphine; UDP; UDP-alpha-D-glucuronic acid; calcium(2+); morphine; potassium(1+); sodium(1+)

Pathway: Morphine Action Pathway